FLT1 (fms related receptor tyrosine kinase 1)
Homo sapiens, CollecTRI2

Regulator class: other regulator or complex
Content: signed links from curated resources and from text mining of abstracts (ExTRI2); counts in brackets are statements of an increase or a decrease

Activated targets (1):
- PHACTR1 (phosphatase and actin regulator 1): SIGNOR (2 up, 0 down); PMID 21939755

Targets with no sign in the literature, given a positive sign by the database's default rules (1):
- PTGIR (prostaglandin I2 receptor): HTRI; PMID 19118563
